MNXR159663: Monogalactosyldiacylglycerol synthase(16:1(9Z)/16:3(6Z,9Z,12Z))

Reaction: 1,2-Diacyl-sn-glycerol(16:1(9Z)/16:3(6Z,9Z,12Z)) (MNXM1091522) + UDP-alpha-D-galactose (MNXM1104754) = 1,2-Diacyl-3-O-galactosyl-sn-glycerol(16:1(9Z)/16:3(6Z,9Z,12Z)) (MNXM1093368) + UDP (MNXM1102128)
Not balanced or not checked.
Compounds:
- 1,2-Diacyl-sn-glycerol(16:1(9Z)/16:3(6Z,9Z,12Z)) (MNXM1091522; biggM:12dgr1619Z163n4)
- UDP-alpha-D-galactose (MNXM1104754; chebi:66914), C15H22N2O17P2, charge -2, SMILES O=C1C=CN([C@@H]2O[C@H](COP(=O)([O-])OP(=O)([O-])O[C@H]3O[C@H](CO)[C@H](O)[C@H](O)[C@H]3O)[C@@H](O)[C@H]2O)C(=O)N1
- 1,2-Diacyl-3-O-galactosyl-sn-glycerol(16:1(9Z)/16:3(6Z,9Z,12Z)) (MNXM1093368; biggM:mgdg1619Z163n4)
- UDP (MNXM1102128; chebi:58223), C9H11N2O12P2, charge -3, SMILES O=C1C=CN([C@@H]2O[C@H](COP(=O)([O-])OP(=O)([O-])[O-])[C@@H](O)[C@H]2O)C(=O)N1

The same reaction in each source database:
- BiGG MGDGS_HDE_HDTE_h (Monogalactosyldiacylglycerol synthase(16:1(9Z)/16:3(6Z,9Z,12Z))): H+ + UDP C9H11N2O12P2 + 1,2-Diacyl-3-O-galactosyl-sn-glycerol(16:1(9Z)/16:3(6Z,9Z,12Z)) = UDPgalactose + 1,2-Diacyl-sn-glycerol(16:1(9Z)/16:3(6Z,9Z,12Z))
